# quinol oxidase (electrogenic, proton-motive force generating)
EC 7.1.1.7
Class: Translocases > Catalysing the translocation of protons > Linked to oxidoreductase reactions
Systematic name: quinol:oxygen oxidoreductase (electrogenic, non H+-transporting)
Also called: cydAB (gene names); appBC (gene names); cytochrome bd oxidase; cytochrome bd-I oxidase; cytochrome bd-II oxidase; ubiquinol:O2 oxidoreductase (electrogenic, non H+-transporting); ubiquinol oxidase (electrogenic, proton-motive force generating); ubiquinol oxidase (electrogenic, non H+-transporting)

Reaction
2 quinol + O2[side 2] + 4 H+[side 2] = 2 quinone + 2 H2O[side 2] + 4 H+[side 1] (overall reaction)
(1a) 2 quinol = 2 quinone + 4 H+[side 1] + 4 e-
(1b) O2[side 2] + 4 H+[side 2] + 4 e- = 2 H2O[side 2]

Reactions in KEGG
2 Ubiquinol + Oxygen + 4 H+ <=> 2 Ubiquinone + 2 H2O + 4 H+ (R11325)
2 Ubiquinol <=> 2 Ubiquinone + 4 H+ + 4 e- (R11885)
Oxygen + 4 H+ + 4 e- <=> 2 H2O (R11886)

Substrates
quinol; O2[side 2]; H+[side 2]; e-

Products
quinone; H2O[side 2]; H+[side 1]; e-

Comment
This terminal oxidase enzyme is unable to pump protons but generates a proton motive force by transmembrane charge separation resulting from utilizing protons and electrons originating from opposite sides of the membrane to generate water. The bioenergetic efficiency (the number of charges driven across the membrane per electron used to reduce oxygen to water) is 1. The bd-I oxidase from the bacterium Escherichia coli is the predominant respiratory oxygen reductase that functions under microaerophilic conditions in that organism. cf. EC 7.1.1.3, ubiquinol oxidase (H+-transporting).

Orthologs
cytochrome bd ubiquinol oxidase subunit I (cydA, K00425): E. coli cydA, appC
cytochrome bd-I ubiquinol oxidase subunit X (cydX, K00424): E. coli cydX
cytochrome bd-II ubiquinol oxidase subunit AppX (appX, K22501): E. coli appX
cytochrome bd ubiquinol oxidase subunit II (cydB, K00426): E. coli cydB, appB

History
EC 7.1.1.7 created 2014 as EC 1.10.3.14, modified 2017, transferred 2018 to EC 7.1.1.7, modified 2020

References
Miller MJ et al. The active form of the cytochrome d terminal oxidase complex of Escherichia coli  is a heterodimer containing one copy of each of the two subunits. J Biol Chem 263:5235-40 (1988) PMID:3281937
Puustinen A et al. Properties of the two terminal oxidases of Escherichia coli. Biochemistry 30:3936-42 (1991) PMID:1850294
Belevich I et al. Time-resolved electrometric and optical studies on cytochrome bd suggest a mechanism of electron-proton coupling in the di-heme active site. Proc Natl Acad Sci U S A 102:3657-62 (2005) PMID:15728392
Lenn T et al. Clustering and dynamics of cytochrome bd-I complexes in the Escherichia coli plasma membrane in vivo. Mol Microbiol 70:1397-407 (2008) PMID:19019148
Shepherd M et al. Compensations for diminished terminal oxidase activity in Escherichia coli: cytochrome bd-II-mediated respiration and glutamate metabolism. J Biol Chem 285:18464-72 (2010) PMID:20392690
Borisov VB et al. Aerobic respiratory chain of Escherichia coli is not allowed to work in fully uncoupled mode. Proc Natl Acad Sci U S A 108:17320-4 (2011) PMID:21987791
Borisov VB et al. The cytochrome bd respiratory oxygen reductases. Biochim Biophys Acta 1807:1398-413 (2011) PMID:21756872
